Putative in Lactiplantibacillus plantarum WCFS1
Subsystem of OptFlux repository model iBT721, a genome-scale metabolic model of Lactiplantibacillus plantarum WCFS1. It holds 1 reaction and 1 gene.

- N Acetyl D mannosamine 6 phosphate → N Acetyl D glucosamine 6 phosphate in the cytosol. N acetylmannosamine 6 phoshpate epimerase, encoded by lp_3571.